Organism: Thermoactinomyces intermedius

Sub-pathway: L-phenylalanine from phenylpyruvate (PDH route)
Step 1 of 1: Phenylalanine dehydrogenase, gene pdh, UniProt P22823, EC 1.4.1.20
  L-phenylalanine + NAD(+) + H2O = 3-phenylpyruvate + NH4(+) + NADH + H(+) [RHEA:21408] PMID:1880121
  Function: Catalyzes the reversible NAD(+)-dependent oxidative deamination of L-phenylalanine to phenylpyruvate.
  Evidence for the pathway: experimental (PMID:1880121)

Pathway: L-phenylalanine biosynthesis (amino-acid biosynthesis) in Thermoactinomyces intermedius.
